# 1-O-alkyl-3-acyl-sn-glycerol

SwissLipids class SLM:000117147.
Abbreviation: DAG(O-) | DG(O-)
Synonyms: Diacylglycerol (O-)
Parent class: 1-O-alkyl-3-acylglycerol
Formula: C4H6O4R2
SMILES: O[C@H](CO[*])COC([*])=O
ChEBI: CHEBI:77274
Lipid structures in the class: 918